Cdx1: innate immunity interactions
Curated in InnateDB. Organism: Mus musculus.

Cdx1 physically associates with Cdx1 (physical association). chromatin immunoprecipitation assay, epithelial cell, teratocarcinoma cell line, PMID 15143193
Cdx1 physically interacts with Lef1 (physical interaction). electrophoretic mobility shift assay, PMID 12446687
Cdx2 interacts with Cdx1 (physical association; Cdx2 dna, Cdx1 dna). chromatin immunoprecipitation assay, embryo, PMID 25251699
Rarg interacts with Cdx1 (physical association; Cdx1 dna). chromatin immunoprecipitation assay, embryo, PMID 25251699
TCF7L2 physically interacts with Cdx1 (physical interaction). electrophoretic mobility shift assay, PMID 12446687